Relations of Homo sapiens MATN3 in Comparative Toxicogenomics Database, through Pathway Commons
Pathway Commons computed the links between genes from records about chemicals. Many just mean that two genes share a chemical or a treatment in the cited papers.

MATN3 has its expression controlled by NOG [PMID 27188386]; TGFB1 [PMID 30165855].
MATN3 is affected by 17beta-estradiol [PMID 30165855]; 2,3,7,8-tetrachlorodibenzodioxine [PMID 20106945, 21632981, 32109520]; 3,4-dichloroaniline [PMID 24172598]; Arsenic [PMID 25304211]; Enterolactone [PMID 19167446]; N(alpha)-methyl-L-tryptophan [PMID 31054353]; Resveratrol [PMID 19167446]; aflatoxin B1 [PMID 21632981]; aristolochic acid A [PMID 33212167]; atrazine [PMID 22378314]; azathioprine [PMID 22623647]; benzo[a]pyrene [PMID 21632981, 22316170, 30157460]; benzo[e]pyrene [PMID 30157460]; bisphenol A [PMID 30903817]; bisphenol F [PMID 31601247]; cadmium dichloride [PMID 26472689]; calcitriol [PMID 21592394]; copper(II) sulfate [PMID 19549813]; coumestrol [PMID 19167446]; cyclosporin A [PMID 25562108]; dicrotophos [PMID 28302478]; diuron [PMID 24172598]; dorsomorphin [PMID 27188386]; entinostat [PMID 26272509, 27188386]; ethanol [PMID 20621659].
MATN3 is affected by fonofos [PMID 22847954]; fulvestrant [PMID 31601247]; genistein [PMID 26865667]; hydrogen peroxide [PMID 20044591]; methapyrilene [PMID 30157460]; nickel atom [PMID 24768652, 25583101]; nickel sulfate [PMID 22714537]; parathion [PMID 22847954]; perfluorohexanesulfonic acid [PMID 25812627]; perfluorooctane-1-sulfonic acid [PMID 25812627]; silicon dioxide [PMID 25895662]; sodium arsenite [PMID 34032870]; terbufos [PMID 22847954]; testosterone [PMID 21592394]; valproic acid [PMID 25979313, 26272509, 27188386, 28001369, 29154799]; zoledronic acid [PMID 24714768].